EC 1.7.2.1: nitrite reductase (NO-forming) (BRENDA) (part 1 of 6)
Synonyms: AcNIR, AfNiR, AniA, AxNiR, C551-O2 oxidoreductase, cd1 nitrite reductase, copper-containing dissimilatory nitrite reductase, copper-containing nitrite reductase, Cu-NIR, Cu-NirK, CuNIR, cytochrome c-551:O2, NO2- oxidoreductase, cytochrome cd, cytochrome cd1 nitrite reductase, cytochrome oxidase, dissimilatory nitrite reductase cytochrome cd1, EC 1.9.3.2, HdNIR, hemoglobin, HydNIR, NiR, NiR-Pa, NirK, NirS, nitrite reductase, oxidase, Pseudomonas cytochrome, PaNiR, PNR, Pseudomonas cytochrome oxidase, PsNiR, reductase, nitrite (cytochrome)
BRENDA pathways: denitrification; non-pathway related
MetaCyc pathways: ammonia oxidation II (anaerobic); ethene biosynthesis III (microbes); nitrate reduction I (denitrification); nitrate reduction VII (denitrification); nitrifier denitrification; nitrite-dependent anaerobic methane oxidation; reactive oxygen species degradation; superoxide radicals degradation
KEGG pathways: Microbial metabolism in diverse environments; Nitrogen metabolism

Protein in Pseudomonas aeruginosa: studied in [Silvestrini 1994, Silvestrini 1995, Yamazaki 1995, Schichman 1996, Calmels 1996, Cutruzzola 1997, Ferguson 2000, Reutov 1998, Arese 2003, Sar 1999, Hull 1993, Silvestrini 1992, Bellelli 1996, Karapetian 1986, Shimada 1975, Coyne 1990, Shimada 1976, Shimada 1978, Tegoni 1994, Nurizzo 1997, Centola 2006, Radoul 2009, Nicke 2013, Rinaldo 2014]; nirS (P24474) [Cutruzzola 2001, Nurizzo 1998]; ATCC 19429 [Yap-Bondoc 1990]; ATCC 10145 [Takano 1979]; mutant H327A [Brown 2001]
Reaction and mechanism in Pseudomonas aeruginosa: nitric oxide + H2O + ferricytochrome c = nitrite + ferrocytochrome c + 2 H+ (proposed reaction mechanism) [Silvestrini 1994]; nitric oxide + H2O + ferricytochrome c = nitrite + ferrocytochrome c + 2 H+ (electron-transfer mechanism) [Schichman 1996]; nitric oxide + H2O + ferricytochrome c = nitrite + ferrocytochrome c + 2 H+ (electron transfer from c heme to d1 heme is very slow, order of seconds) [Ferguson 2000]
Natural substrates and products in Pseudomonas aeruginosa: ferrocytochrome c-551 + O2 -> ferricytochrome c-551 + H2O [Silvestrini 1994]; NO2- + ferrocytochrome c -> NO + ferricytochrome c (probably most dominant activity in vivo) [Silvestrini 1994]; reduced azurin + O2 -> oxidized azurin + H2O (not known whether azurin donates electrons in vivo in parallel or sequentially to cytochrome c551) [Silvestrini 1994]; nitrite + ferrocytochrome c -> NO + H2O + ferricytochrome c [Arese 2003]; nitrite reductase from Pseudomonas aeruginosa released by antimicrobial agents and complement induces interleukin-8 production in bronchial epithelial cells [Sar 1999]
Substrates and products in Pseudomonas aeruginosa: ferrocytochrome c-551 + NO2- -> NO + ferricytochrome c-551 [Silvestrini 1994]; ferrocytochrome c-551 + O2 -> H2O + ferricytochrome c-551 (inactive with eukaryotic cytochromes c) [Silvestrini 1994]; nitric oxide + H2O + ferricytochrome c <=> nitrite + ferrocytochrome c + H+ [Silvestrini 1994]; ferrocytochrome c-551 + O2 -> H2O + ferricytochrome c-551 [Yamazaki 1995, Reutov 1998, Silvestrini 1992]; nitric oxide + H2O + ferricytochrome c551 <=> nitrite + ferrocytochrome c551 + H+ [Schichman 1996, Cutruzzola 1997, Cutruzzola 2001]; NO2- + morpholine -> N-nitrosomorpholine (in the presence of diethyldithiocarbamic acid ethylester, nitrosation through the production of NO or NO+-like species) [Calmels 1996]; ferrocytochrome c-551 + O2 -> ferricytochrome c-551 + H2O [Cutruzzola 2001, Centola 2006]; nitrite + electron donor -> NO + oxidized electron donor + H2O [Cutruzzola 2001]; nitrite + reduced ascorbate <=> nitric oxide + oxidized ascorbate [Arese 2003]; nitrite reductase in both oxidized and reduced states forms with NO two distinct compounds at both hemes. These compounds, in addition to the oxidized and reduced enzymes, are formed during the turnover of this enzyme as functional intermediates [Shimada 1975]; spectroscopic analysis of the reactivity of cd1NiR and its semi-apo derivative with NO. The c heme nitrosylation is enhanced during catalysis [Rinaldo 2014]
Cofactors in Pseudomonas aeruginosa: heme c (c heme is the electron accepting pole of the enzyme) [Silvestrini 1994]; heme c [Yamazaki 1995, Arese 2003, Bellelli 1996, Shimada 1978, Brown 2001]; Heme d1 [Yamazaki 1995, Arese 2003, Brown 2001]; Heme d1 (reduction of the substrate occurs at the d1-heme site) [Cutruzzola 2001]; Heme d1 (the recombinant enzyme, expressed in Pseudomonas putida, contains c-heme but no d1-heme) [Bellelli 1996]; heme c (oxidation-reduction behavior) [Shimada 1976]; heme d (oxidation-reduction behavior, formation of an oxygenated intermediate at heme d) [Shimada 1976]; heme d [Shimada 1978]; heme (characterization of the nitrosyl d1 heme complex by high-field-pulse electron papramagnetic spectroscopy spectra and derived 14N hyperfine and quadrupole interactions. Residue Y10 does not influence the NO ligand orientation in the reduced state in solution) [Radoul 2009]
Metals and ions in Pseudomonas aeruginosa: Zn (the recombinant enzyme, expressed in Pseudomonas putida, contains c-heme but no d1-heme. Reconstitution of this protein with Zn-protoporphyrin IX in the place of the d1-heme. Photoexcitation of Zn-NIR is followed by electron transfer from the triplet excited state of the Zn-porphyrin to the oxidized c-haem. Reduction of the d1-heme is associated with a substantial reorganization of the coordination of the metal) [Bellelli 1996]
Activators (+) in Pseudomonas aeruginosa: Subtilisin (species of 48000 Da which contains the d1 but not the c heme) [Silvestrini 1994]
Inhibitors (-) in Pseudomonas aeruginosa: CN- [Yamazaki 1995]; oxidized cytochrome c [Schichman 1996]; endogenous inhibitor of nitrite reductase from Pseudomonas aeruginosa: a non-blue copper-containing glycoprotein of 10000 Da that contains 1 atom of EPR-detectable type II copper [Karapetian 1986]; methylhydrazine (irreversible) [Yap-Bondoc 1990]; phenylhydrazine (irreversible) [Yap-Bondoc 1990]
Ki in Pseudomonas aeruginosa: 0.001-0.002 mM for oxidized cytochrome b551 [Schichman 1996]; 0.0049 mM for oxidized azurin [Schichman 1996]
KM in Pseudomonas aeruginosa: 0.028 mM for O2 [Silvestrini 1994]; 0.0305 mM for ferricytochrome c (succinylated monomeric enzyme) [Silvestrini 1994]; 0.053 mM for NO2- [Silvestrini 1994]; 0.0056 mM for ferricytochrome c551 (also known as cytochrome c8) [Schichman 1996]; 0.049 mM for azurin [Schichman 1996]; 0.00084 mM for azurin (recombinant Y10F mutant enzyme, at pH 6.2 and 27°C) [Cutruzzola 1997]; 0.00177 mM for ferricytochrome c551 (recombinant wild-type enzyme, at pH 6.2 and 27°C) [Cutruzzola 1997]; 0.035 mM for azurin (recombinant wild-type and Y10F mutant enzyme, at pH 6.2 and 27°C) [Cutruzzola 1997]; 0.0018 mM for ferricytochrome c551 (recombinant H327A mutant enzyme, O2 reduction) [Cutruzzola 2001]; 0.0018 mM for Ferrocytochrome c-551 (pH 6.2, 25°C, mutant enzyme H327A) [Cutruzzola 2001]; 0.002 mM for ferricytochrome c551 (recombinant wild-type enzyme, O2 reduction) [Cutruzzola 2001]; 0.002 mM for Ferrocytochrome c-551 (pH 6.2, 25°C, wild-type enzyme) [Cutruzzola 2001]; 0.006 mM for NO2- (recombinant wild-type enzyme) [Cutruzzola 2001]; 0.006 mM for nitrite (pH 6.2, 25°C, wild-type enzyme) [Cutruzzola 2001]; 0.0075 mM for ferricytochrome c551 (recombinant H369A mutant enzyme, O2 reduction) [Cutruzzola 2001]; 0.0075 mM for Ferrocytochrome c-551 (pH 6.2, 25°C, mutant enzyme H369A) [Cutruzzola 2001]; 0.036 mM for O2 (wild-type enzyme) [Centola 2006]; 1 mM for O2 (mutant enzyme H369A) [Centola 2006]
kcat in Pseudomonas aeruginosa: 1.33 s-1 for ferricytochrome c (succinylated monomeric enzyme) [Silvestrini 1994]; 80 s-1 for NO2- [Yamazaki 1995]; 2.8 s-1 for ferricytochrome c551 (at pH 7.0) [Schichman 1996]; 3.2 s-1 for azurin [Schichman 1996]; 0.583 s-1 for ferricytochrome c551 (recombinant wild-type enzyme, at pH 6.2 and 27°C) [Cutruzzola 1997]; 0.6 s-1 for ferricytochrome c551 (recombinant Y10F mutant enzyme, at pH 6.2 and 27°C) [Cutruzzola 1997]; 1 s-1 for azurin (recombinant Y10F mutant enzyme, at pH 6.2 and 27°C) [Cutruzzola 1997]; 1.12 s-1 for azurin (recombinant wild-type enzyme, at pH 6.2 and 27°C) [Cutruzzola 1997]; 0.025 s-1 for Ferrocytochrome c-551 (pH 6.2, 25°C, wild-type enzyme) [Cutruzzola 2001]; 0.032 s-1 for Ferrocytochrome c-551 (pH 6.2, 25°C, mutant enzyme H369A) [Cutruzzola 2001]; 0.043 s-1 for Ferrocytochrome c-551 (pH 6.2, 25°C, mutant enzyme H327A) [Cutruzzola 2001]; 0.08 s-1 for NO2- (recombinant H327A and H369a mutant enzymes) [Cutruzzola 2001]; 0.08 s-1 for nitrite (pH 6.2, 25°C, mutant enzyme H327A) [Cutruzzola 2001]; 0.08 s-1 for nitrite (pH 6.2, 25°C, mutant enzyme H369A) [Cutruzzola 2001]; 8 s-1 for NO2- (recombinant wild-type enzyme) [Cutruzzola 2001]; 8 s-1 for nitrite (pH 6.2, 25°C, wild-type enzyme) [Cutruzzola 2001]; 7 s-1 for reduced ascorbate (25°C, pH 6.9, recombinant enzyme) [Arese 2003]
Localisation in Pseudomonas aeruginosa: periplasm [Silvestrini 1994, Yamazaki 1995]; extracellular (enzyme is released from bacteria, after exposure to different antimicrobial agents) [Sar 1999]; cell membrane (associated with) [Coyne 1990]; periplasmic space [Coyne 1990]
Source tissue in Pseudomonas aeruginosa: enzyme is released from bacteria, after exposure to different antimicrobial agents [Sar 1999]; culture condition:anaerobically-grown cell (in presence of nitrate) [Shimada 1975]; culture condition:aerobically-grown cell (the enzyme is synthesized exclusively in) [Coyne 1990]; culture condition:anaerobically-grown cell [Shimada 1976, Shimada 1978]
Post-translational modification in Pseudomonas aeruginosa: model for the maturation of NirS in which the three proteins NirS, NirN and NirF form a transient, membrane-associated complex in order to achieve the last step of haem d1 biosynthesis and insertion of the cofactor haem d1 into NirS [Nicke 2013]
Variants in Pseudomonas aeruginosa: Y10F (no change in optical spectrum, nitrite and oxidase activity and heme c to heme d1 electron transfer rates compared to wild-type) [Cutruzzola 1997]; H327A (reduction of nitrite is severely compromised) [Cutruzzola 2001]; H327A (mutant protein has no nitrite reductase activity but maintains the ability to reduce O2 to water. Nitrite reductase activity is impaired because of the accumulation of a catalytically inactive form) [Cutruzzola 2001]; H369A (reduction of nitrite is severely compromised) [Cutruzzola 2001]; H369A (mutant protein has no nitrite reductase activity but maintains the ability to reduce O2 to water. Nitrite reductase activity is impaired because of the accumulation of a catalytically inactive form) [Cutruzzola 2001]; H327A (the three-dimensional structures of NIR mutant H327A, and H369A in complex with NO solved by multiple wave-length anomalous dispersion, using the iron anomalous signal, and molecular replacement techniques. In both refined crystal structures the c-heme domain, whilst preserving its classical c-type cytochrome fold, has undergone a 60° rigid-body rotation around an axis parallel with the pseudo 8-fold axis of the beta-propeller, and passing through residue Gln115. Even though the distance between the Fe ions of the c and d1-heme remains 21 A, the edge-to-edge distance between the two hemes has increased by 5 A. Furthermore the distal side of the d1-heme pocket appears to have undergone structural re-arrangement and Tyr10 has moved out of the active site. In the H369A-NO complex, the position and orientation of NO is significantly different from that of the NO bound to the reduced wild-type structure) [Brown 2001]; H369A (the three-dimensional structures of NIR mutant H327A, and H369A in complex with NO solved by multiple wave-length anomalous dispersion, using the iron anomalous signal, and molecular replacement techniques. In both refined crystal structures the c-heme domain, whilst preserving its classical c-type cytochrome fold, has undergone a 60° rigid-body rotation around an axis parallel with the pseudo 8-fold axis of the beta-propeller, and passing through residue Gln115. Even though the distance between the Fe ions of the c and d1-heme remains 21 A, the edge-to-edge distance between the two hemes has increased by 5 A. Furthermore the distal side of the d1-heme pocket appears to have undergone structural re-arrangement and Tyr10 has moved out of the active site. In the H369A-NO complex, the position and orientation of NO is significantly different from that of the NO bound to the reduced wild-type structure) [Brown 2001]
Variants in Pseudomonas aeruginosa: H369A (mutation impairs the reaction with O2, affecting both the properties and lifespan of the intermediate species) [Centola 2006]; Y10F (high-field-pulse electron papramagnetic spectroscopy spectra and the derived 14N hyperfine and quadrupole interactions are the same for wild-type and mutant. Residue Y10 does not influence the NO ligand orientation in the reduced state in solution) [Radoul 2009]
Subunits in Pseudomonas aeruginosa: dimer (2 * 60204, deduced from amino acid sequence) [Silvestrini 1994]; dimer [Yamazaki 1995]; enzyme NirS interacts with the potential haem d1 insertion protein NirN in vivo. This NirS-NirN interaction is dependent on the presence of the putative haem d1 biosynthesis enzyme NirF. NirS also directly interacts with NirF, a membrane anchored lipoprotein [Nicke 2013]
Molecular weight in Pseudomonas aeruginosa: 60204 Da (2 * 60204, deduced from amino acid sequence) [Silvestrini 1994]
pI in Pseudomonas aeruginosa: storage at -20°C for several months leads to an increase in the number of isoelectrophoretic forms. All preparations have two primary bands, one with a pI of 6.97 and the other of 7.02. Both bands possess significant cytochrome oxidase activity after elution from the gels. When each of the primary bands is eluted and again subject to isoelectric focusing under the same conditions as before, each band interconverts into two bands with pIs of 6.97 and 7.02 [Hull 1993]
Stability in Pseudomonas aeruginosa: urea, 4 M, 9% of initial activity, 6 M, no dissociation into subunits but irreversible inactivation [Silvestrini 1994]
Storage in Pseudomonas aeruginosa: -20°C, storage for several months leads to an increase in the number of isoelectrophoretic forms [Hull 1993]
Crystal structure in Pseudomonas aeruginosa: crystals of the H327A mutant are obtained by vapor diffusion technique by mixing in a 1:1 ratio the protein and a reservoir solution containing 4.0% polyethylene glycol 5000 monomethyl ether, 0.1 M sodium acetate, pH 5.5. The space group is 4(3)22 with cell dimensions 70.5 x 70.5 x 281 A. Crystals of the H369A mutant are obtained by mixing in a 1.1 ratio the protein and a reservoir solution containing 11.5% polyethylene glycol 6000, 0.2 M imidazole/malate, pH 6.5. The space group is P4(1)2(1)2 with cell dimensions 94.7 x 94.7 x 159.9 A [Cutruzzola 2001]; H327A mutant enzymes: vapour diffusion technique, mixing of the enzyme and a reservoir solution containing 4% polyethylene glycol 5000 monomethyl ether, 100 mM sodium acetate pH 5.5 in a 1/1 ratio, H369A mutant enzyme: 11.5% polyethylene glycol 6000, 200 mM imidazole/malate pH 6.5, x-ray structure of both mutants [Cutruzzola 2001]; structure of the reduced enzyme both in the unbound form and with the physiological product, NO, bound at the d1 heme active site [Nurizzo 1998]; 2.5 A resolution [Takano 1979]; vapour diffusion at 20°C, in presence of 10% polyethylene glycol 4000, 50 mM Tris-HCl, pH 8.7, 400 mM NaCl, at a protein concentration of 14 mg/ml. The crystals are dark green elongated tetragonal prisms of dimensions 1.5 mm * 0.2 mm * 0.2 mm for the largest ones. These crystals are tetragonal with space group P4(1)(3)2(1)2 and cell dimensions a = b = 128.2 A, c = 172.6 A. They diffract at least up to 2.8 A [Tegoni 1994]; crystals of the H327A mutants are obtained by vapour diffusion technique. Crystals of H369A are obtained by mixing equal volumes of a reservoir solution containing 11.5% PEG 6000, 0.2 M imidazole/malate, pH 6.5, and of protein, in presence or not of 50 mM potassium nitrite and 50 mM sodium ascorbate. Crystals belong to space group P4(1)2(1)2 with cell dimensions a = b = 94.7 A, c = 159.9 A. The three-dimensional structures of NIR mutant H327A, and H369A in complex with NO solved by multiple wave-length anomalous dispersion, using the iron anomalous signal, and molecular replacement techniques. In both refined crystal structures the c-heme domain, whilst preserving its classical c-type cytochrome fold, has undergone a 60° rigid-body rotation around an axis parallel with the pseudo 8-fold axis of the beta-propeller, and passing through residue Gln115. Even though the distance between the Fe ions of the c and d1-heme remains 21 A, the edge-to-edge distance between the two hemes has increased by 5 A. Furthermore the distal side of the d1-heme pocket appears to have undergone structural re-arrangement and Tyr10 has moved out of the active site. In the H369A-NO complex, the position and orientation of NO is significantly different from that of the NO bound to the reduced wild-type structure [Brown 2001]
Crystal structure in Pseudomonas aeruginosa: the structure of the orthorhombic form (P2(1)2(1)2) of oxidized NiR-Pa is solved at 2.15 A resolution, using molecular replacement with the coordinates of the NiR from Thiosphaera pantotropha as the starting model [Nurizzo 1997]
Cloning in Pseudomonas aeruginosa: epression in Pseudomonas putida [Silvestrini 1994]; expression of wild-type and Y10F mutant enzyme in Pseudomonas putida [Cutruzzola 1997]; expression of wild-type, H327A and H369A mutant enzyme in Pseudomonas putida [Cutruzzola 2001]; expression in Pseudomonas stutzeri [Arese 2003]; expression in Pseudomonas putida PAW340 [Silvestrini 1992]; expression in Pseudomonas putida [Bellelli 1996]; expression in Escherichia coli [Nicke 2013]
Purification in Pseudomonas aeruginosa: monomeric enzyme prepared by controlled succinylation of the native dimer [Silvestrini 1994]; recombinant enzyme, contains only the c heme [Silvestrini 1994]; recombinant wild-type and Y10F mutant enzyme [Cutruzzola 1997]; recombinant wild-type, H327A and H369A mutant enzyme [Cutruzzola 2001]; recombinant enzyme [Arese 2003]
Names used in Pseudomonas aeruginosa: PaNiR [Arese 2003]; PNR [Sar 1999]; NiR-Pa [Nurizzo 1998, Brown 2001, Nurizzo 1997]; cytochrome cd1 nitrite reductase [Coyne 1990]; dissimilatory nitrite reductase cytochrome cd1 [Yap-Bondoc 1990]; C551-O2 oxidoreductase [Takano 1979]; cytochrome cd [Takano 1979]; EC 1.9.3.2 (formerly) [Takano 1979]; nitrite reductase [Takano 1979]; Pseudomonas cytochrome oxidase [Takano 1979]; NiR [Brown 2001]; cd1 nitrite reductase [Radoul 2009]; NirS [Nicke 2013]; cd1NiR [Rinaldo 2014]

Protein in Paracoccus pantotrophus: studied in [Silvestrini 1994, Allen 2002, Richter 2002, Zajicek 2004, Gordon 2003, Zajicek 2006]; formerly Thiosphaera pantotropha [Ferguson 2000]; nirS (P72181) [Oganesyan 2007, van Wonderen 2007, Sam 2008]
Natural substrates and products in Paracoccus pantotrophus: NO2- + reduced cytochrome c550 -> NO + oxidized cytochrome c550 (unambiguously identified as physiological electron donor) [Allen 2002]; NO2- + reduced pseudoazurin -> NO + oxidized pseudoazurin (unambiguously identified as physiological electron donor) [Allen 2002]; nitrite + reduced pseudoazurin -> NO + H2O + oxidized pseudoazurin [Richter 2002]; nitrite + ferrocytochrome c -> NO + H2O + ferricytochrome c [Zajicek 2004]
Substrates and products in Paracoccus pantotrophus: NO2- + reduced pseudoazurin -> NO + oxidized pseudoazurin [Ferguson 2000]; NH2OH + reduced cytochrome c550 -> NH3 + H2O + oxidized cytochrome c550 (additional electron donor: horse heart cytochrome c) [Allen 2002]; hydroxylamine + reduced pseudoazurin -> NH3 + H2O + oxidized pseudoazurin [Richter 2002, Gordon 2003]; O2 + reduced pseudoazurin -> H2O + oxidized pseudoazurin [Richter 2002, Gordon 2003]; nitrite + reduced pseudoazurin -> NO + H2O + oxidized pseudoazurin [Gordon 2003]; nitrite + ferrocytochrome c550 -> NO + oxidized ferricytochrome c550 [Zajicek 2006]; nitrite + reduced pseudoazurin -> NO + oxidized pseudoazurin [Zajicek 2006]; activity is associated with histidine/methionine coordination at heme c, and the cytochrome cd1 is activated by exposure to its physiological substrate without the necessity of passing through the reduced state [van Wonderen 2007]; nitrite + H2O + reduced cytochrome cd1 -> nitric oxide + H+ + cytochrome cd1 (anaerobic assay conditions) [Sam 2008]
Cofactors in Paracoccus pantotrophus: heme c [Richter 2002, Zajicek 2004, Gordon 2003]; Heme d1 [Richter 2002, Zajicek 2004, Gordon 2003]; cytochrome cd1 (the heme d1 is not in the oxoferryl (FeIVdO) state but is low-spin FeIII weakly coupled to a radical species, binding structure, overview) [Oganesyan 2007]; heme (heme c has bis-histidine ligation and FeIII heme d1 [d1(FeIII)] is bound by histidine and tyrosine. The cytochrome cd1 heme d1 is not in the oxoferryl (FeIVdO) state but is low-spin FeIII weakly coupled to a radical species, structure, overview) [Oganesyan 2007]; cytochrome cd1 (cytochromes cd1 are dimeric bacterial nitrite reductases, which contain two hemes per monomer. Heme c, which transfers electrons from donor proteins into the active site, has two histidine ligands in the oxidized enzyme from Paracoccus pantotrophus. During reduction of this enzyme, Tyr25 dissociates from the distal side of heme d1, and one heme c ligand is replaced by methionine) [van Wonderen 2007]; heme (cytochromes cd1 are dimeric bacterial nitrite reductases, which contain two hemes per monomer) [van Wonderen 2007]; cytochrome cd1 (the c heme is located in a predominantly alpha-helical domain of the enzyme, whereas the d1 heme resides in a beta-propeller structure) [Sam 2008]; heme (two hemes in cytochrome cd1, the c heme is located in a predominantly alpha-helical domain of the enzyme, whereas the d1 heme resides in a beta-propeller structure) [Sam 2008]
Metals and ions in Paracoccus pantotrophus: Iron (heme containing enzyme) [Gordon 2003]; Iron (in hemes c and d1, the cytochrome cd1 heme d1 is not in the oxoferryl (FeIVdO) state but is low-spin FeIII weakly coupled to a radical species, FeIII heme d1 [d1(FeIII)] is bound by histidine and tyrosine, structure, overview) [Oganesyan 2007]; Iron (in the two hemes of cytochrome cd1) [Sam 2008]
Activators (+) in Paracoccus pantotrophus: NapC (c-type cytochrome with 4 bis-histidinyl coordinated hemes capable of reducing and hence activating oxidized cytochrome cd1 nitrite reductase) [Zajicek 2004]; cytochrome cd1 is activated by exposure to its physiological substrate without the necessity of passing through the reduced state [van Wonderen 2007]
KM in Paracoccus pantotrophus: 0.007 mM for nitrite (25°C, pH 7.0, electron donor cytochrome c550) [Richter 2002]; 0.007 mM for nitrite (25°C, pH 7.0, electron donor horse heart cytochrome c) [Richter 2002]; 0.0073 mM for NO2- (initially oxidized enzyme, electron donor horse heart cytochrome c) [Richter 2002]; 0.011 mM for NO2- (pre-reduced enzyme, electron donor horse heart cytochrome c) [Richter 2002]; 0.011 mM for nitrite (25°C, pH 7.0, pre-reduced cytochrome cd1, electron donor horse heart cytochrome c) [Richter 2002]; 0.012 mM for NO2- (pre-reduced enzyme, electron donor cytochrome c550) [Richter 2002]; 0.012 mM for nitrite (25°C, pH 7.0, pre-reduced cytochrome cd1, electron donor cytochrome c550) [Richter 2002]; 0.0187 mM for NO2- (initially oxidized enzyme, electron donor pseudoazurin) [Richter 2002]; 0.019 mM for nitrite (25°C, pH 7.0, electron donor pseudoazurin) [Richter 2002]; 0.067 mM for NO2- (initially oxidized enzyme, electron donor cytochrome c550) [Richter 2002]; 0.071 mM for NO2- (pre-reduced enzyme, electron donor pseudoazurin) [Richter 2002]; 0.071 mM for nitrite (25°C, pH 7.0, pre-reduced cytochrome cd1, electron donor pseudoazurin) [Richter 2002]; 0.148 mM for O2 (pre-reduced enzyme, electron donor cytochrome c550) [Richter 2002]; 0.15 mM for O2 (25°C, pH 7.0, pre-reduced cytochrome cd1, electron donor cytochrome c550) [Richter 2002]; 0.16 mM for O2 (25°C, pH 7.0, pre-reduced cytochrome cd1, electron donor pseudoazurin) [Richter 2002]; 0.161 mM for O2 (pre-reduced enzyme, electron donor pseudoazurin) [Richter 2002]; 0.166 mM for O2 (pre-reduced enzyme, electron donor horse heart cytochrome c) [Richter 2002]; 0.17 mM for O2 (25°C, pH 7.0, pre-reduced cytochrome cd1, electron donor horse heart cytochrome c) [Richter 2002]; 0.21 mM for O2 (25°C, pH 7.0, electron donor cytochrome c550) [Richter 2002]; 0.214 mM for O2 (initially oxidized enzyme, electron donor cytochrome c550) [Richter 2002]; 0.43 mM for hydroxylamine (25°C, pH 7.0, pre-reduced cytochrome cd1, electron donor horse heart cytochrome c) [Richter 2002]; 0.434 mM for NH2OH (pre-reduced enzyme, electron donor horse heart cytochrome c) [Richter 2002]; 0.47 mM for O2 (initially oxidized enzyme, electron donor horse heart cytochrome c) [Richter 2002]; 0.47 mM for O2 (25°C, pH 7.0, electron donor horse heart cytochrome c) [Richter 2002]; 0.68 mM for NH2OH (pre-reduced enzyme, electron donor cytochrome c550) [Richter 2002]; 0.68 mM for hydroxylamine (25°C, pH 7.0, pre-reduced cytochrome cd1, electron donor cytochrome c550) [Richter 2002]
KM in Paracoccus pantotrophus: 1.15 mM for NH2OH (initially oxidized enzyme, electron donor horse heart cytochrome c) [Richter 2002]; 1.15 mM for hydroxylamine (25°C, pH 7.0, electron donor horse heart cytochrome c) [Richter 2002]; 1.38 mM for NH2OH (initially oxidized enzyme, electron donor cytochrome c550) [Richter 2002]; 1.38 mM for hydroxylamine (25°C, pH 7.0, electron donor cytochrome c550) [Richter 2002]; 2.5 mM for NH2OH (pre-reduced enzyme, electron donor pseudoazurin) [Richter 2002]; 2.5 mM for hydroxylamine (25°C, pH 7.0, pre-reduced cytochrome cd1, electron donor pseudoazurin) [Richter 2002]; 0.063 mM for nitrite (25°C, pH 7.0, Y25S mutant enzyme) [Gordon 2003]; 0.071 mM for nitrite (25°C, pH 7.0, activated wild-type enzyme) [Gordon 2003]; Michaelis-Menten kinetics [Sam 2008]
kcat in Paracoccus pantotrophus: 0.08 s-1 for NH2OH (initially oxidized enzyme, electron donor cytochrome c550) [Richter 2002]; 0.08 s-1 for hydroxylamine (25°C, pH 7.0, electron donor cytochrome c550) [Richter 2002]; 0.11 s-1 for O2 (initially oxidized enzyme, electron donor horse heart cytochrome c) [Richter 2002]; 0.11 s-1 for O2 (25°C, pH 7.0, electron donor horse heart cytochrome c) [Richter 2002]; 0.17 s-1 for O2 (initially oxidized enzyme, electron donor cytochrome c550) [Richter 2002]; 0.17 s-1 for O2 (25°C, pH 7.0, electron donor cytochrome c550) [Richter 2002]; 0.2 s-1 for NH2OH (initially oxidized enzyme, electron donor horse heart cytochrome c) [Richter 2002]; 0.2 s-1 for hydroxylamine (25°C, pH 7.0, electron donor horse heart cytochrome c) [Richter 2002]; 2.1 s-1 for NO2- (initially oxidized enzyme, electron donor cytochrome c550) [Richter 2002]; 2.1 s-1 for nitrite (25°C, pH 7.0, electron donor cytochrome c550) [Richter 2002]; 2.4 s-1 for NO2- (initially oxidized enzyme, electron donor horse heart cytochrome c) [Richter 2002]; 2.4 s-1 for nitrite (25°C, pH 7.0, electron donor horse heart cytochrome c) [Richter 2002]; 2.8 s-1 for O2 (pre-reduced enzyme, electron donor horse heart cytochrome c) [Richter 2002]; 2.8 s-1 for O2 (25°C, pH 7.0, pre-reduced cytochrome cd1, electron donor horse heart cytochrome c) [Richter 2002]; 3 s-1 for O2 (pre-reduced enzyme, electron donor cytochrome c550) [Richter 2002]; 3 s-1 for NH2OH (pre-reduced enzyme, electron donor horse heart cytochrome c) [Richter 2002]; 3 s-1 for O2 (25°C, pH 7.0, pre-reduced cytochrome cd1, electron donor cytochrome c550) [Richter 2002]; 3 s-1 for hydroxylamine (25°C, pH 7.0, pre-reduced cytochrome cd1, electron donor horse heart cytochrome c) [Richter 2002]; 3.5 s-1 for NH2OH (pre-reduced enzyme, electron donor cytochrome c550) [Richter 2002]; 3.5 s-1 for hydroxylamine (25°C, pH 7.0, pre-reduced cytochrome cd1, electron donor cytochrome c550) [Richter 2002]; 5.3 s-1 for NO2- (initially oxidized enzyme, electron donor pseudoazurin) [Richter 2002]; 5.3 s-1 for nitrite (25°C, pH 7.0, electron donor pseudoazurin) [Richter 2002]; 6.4 s-1 for O2 (pre-reduced enzyme, electron donor pseudoazurin) [Richter 2002]; 6.4 s-1 for NH2OH (pre-reduced enzyme, electron donor pseudoazurin) [Richter 2002]; 6.4 s-1 for O2 (25°C, pH 7.0, pre-reduced cytochrome cd1, electron donor pseudoazurin) [Richter 2002]; 6.4 s-1 for hydroxylamine (25°C, pH 7.0, pre-reduced cytochrome cd1, electron donor pseudoazurin) [Richter 2002]

References:
[Silvestrini 1994] Silvestrini, M.C.; Falcinelli, S.; Ciabatti, I.; Cutruzzola, F.; Brunori, M. Pseudomonas aeruginosa nitrite reductase (or cytochrome oxidase): an overview (1994), Biochimie, 76, 641-654.
[Silvestrini 1995] Silvestrini, M.C.; Tordi, M.G.; Citro, G.; Vecchini, P.; Brunori, M. Monomeric Pseudomonas aeruginosa nitrite reductase: preparation, characterization, and kinetic properties (1995), J. Inorg. Biochem., 57, 169-181.
[Yamazaki 1995] Yamazaki, T.; Oyanagi, H.; Fujiwara, T.; Fukumori, Y. Nitrite reductase from the magnetotactic bacterium Magnetospirillum magnetotacticum. A novel cytochrome cd1 with Fe(II):nitrite oxidoreductase activity (1995), Eur. J. Biochem., 233, 665-671.
[Schichman 1996] Schichman, S.A.; Meyer, T.E.; Gray, H.B. Kinetics of electron transfer in Pseudomonas aeruginosa cytochrome cd1-nitrite reductase (1996), Inorg. Chim. Acta, 243, 25-31.
[Calmels 1996] Calmels, S.; Ohshima, H.; Henry, Y.; Bartsch, H. Characterization of bacterial cytochrome cd(1)-nitrite reductase as one enzyme responsible for catalysis of nitrosation of secondary amines (1996), Carcinogenesis, 17, 533-536.
[Cutruzzola 1997] Cutruzzola, f.; Arese, M.; Grasso, S.; Bellelli, A.; Brunori, M. Mutagenesis of nitrite reductase from Pseudomonas aeruginosa: tyrosine-10 in the c heme domain is not involved in catalysis (1997), FEBS Lett., 412, 365-369.
[Ferguson 2000] Ferguson, S.J.; Fulop, V. Cytochrome cd1 nitrite reductase: structure raises interesting mechanistic questions (2000), Subcell. Biochem., 35, 519-540.
[Cutruzzola 2001] Cutruzzola, F.; Brown, K.; Wilson, E.K.; Bellelli, A.; Arese, M.; Tegoni, M. The nitrite reductase from Pseudomonas aeruginosa: essential role of two active-site histidines in the catalytic and structural properties (2001), Proc. Natl. Acad. Sci. USA, 98, 2232-2237.
[Allen 2002] Allen, J.W.; Higham, C.W.; Zajicek, R.S.; Watmough, N.J.; Ferguson, S.J. A novel, kinetically stable, catalytically active, all-ferric, nitrite-bound complex of Paracoccus pantotrophus cytochrome cd1 (2002), Biochem. J., 366, 883-888.
[Richter 2002] Richter, C.D.; Allen, J.W.A.; Higham, C.W.; Koppenhofer, A.; Zajicek, R.S.; Watmough, N.J.; Ferguson, S.J. Cytochrome cd1, reductive activation and kinetic analysis of a multifunctional respiratory enzyme (2002), J. Biol. Chem., 277, 3093-3100.
[Reutov 1998] Reutov, V.P.; Sorokina, E.G. NO-Synthase and nitrite-reductase components of nitric oxide cycle (1998), Biochemistry (Moscow), 63, 874-884.
[Zajicek 2004] Zajicek, R.S.; Allen, J.W.; Cartron, M.L.; Richardson, D.J.; Ferguson, S.J. Paracoccus pantotrophus NapC can reductively activate cytochrome cd1 nitrite reductase (2004), FEBS Lett., 565, 48-52.
[Gordon 2003] Gordon, E.H.; Sjogren, T.; Lofqvist, M.; Richter, C.D.; Allen, J.W.; Higham, C.W.; Hajdu, J.; Fulop, V.; Ferguson, S.J. Structure and kinetic properties of Paracoccus pantotrophus cytochrome cd1 nitrite reductase with the d1 heme active site ligand tyrosine 25 replaced by serine (2003), J. Biol. Chem., 278, 11773-11781.
[Arese 2003] Arese, M.; Zumft, W.G.; Cutruzzola, F. Expression of a fully functional cd1 nitrite reductase from Pseudomonas aeruginosa in Pseudomonas stutzeri (2003), Protein Expr. Purif., 27, 42-48.
[Sar 1999] Sar, B.; Oishi, K.; Wada, A.; Hirayama, T.; Matsushima, K.; Nagatake, T. Nitrite reductase from Pseudomonas aeruginosa released by antimicrobial agents and complement induces interleukin-8 production in bronchial epithelial cells (1999), Antimicrob. Agents Chemother., 43, 794-801.
[Hull 1993] Hull, H.H.; Wharton, D.C. Isoelectrophoretic characterization of Pseudomonas cytochrome oxidase/nitrite reductase and its heme d1-containing domain (1993), Arch. Biochem. Biophys., 301, 85-90.
[Silvestrini 1992] Silvestrini, M.C.; Cutruzzola, F.; D'Alessandro, R.; Brunori, M.; Fochesato, N.; Zennaro, E. Expression of Pseudomonas aeruginosa nitrite reductase in Pseudomonas putida and characterization of the recombinant protein (1992), Biochem. J., 285 , 661-666.
[Bellelli 1996] Bellelli, A.; Brzezinski, P.; Arese, M.; Cutruzolla, F.; Silvestrini, M.C. Electron transfer in zinc-reconstituted nitrite reductase from Pseudomonas aeruginosa (1996), Biochem. J., 319, 407-410.
[Nurizzo 1998] Nurizzo, D.; Cutruzzola, F.; Arese, M.; Bourgeois, D.; Brunori, M.; Cambillau, C.; Tegoni, M. Conformational changes occurring upon reduction and NO binding in nitrite reductase from Pseudomonas aeruginosa (1998), Biochemistry, 37, 13987-13996.
[Karapetian 1986] Karapetian, A.V.; Kamalian, M.G.; Nalbandyan, R.M. A copper-containing protein that inhibits nitrite reductase from Pseudomonas aeruginosa (1986), FEBS Lett., 203, 131-134.
[Shimada 1975] Shimada, H.; Orii, Y. The nitric oxide compounds of Pseudomonas aeruginosa nitrite reductase and their probable participation in the nitrite reduction (1975), FEBS Lett., 54, 237-240.
[Coyne 1990] Coyne, M.S.; Arunakumari, A.; Pankratz, H.S.; Tiedje, J.M. Localization of the cytochrome cd1 and copper nitrite reductases in denitrifying bacteria (1990), J. Bacteriol., 172, 2558-2562.
[Shimada 1976] Shimada, H.; Orii, Y. Oxidation-reduction behavior of the heme c and heme d moieties of Pseudomonas aeruginosa nitrite reductase and the formation of an oxygenated intermediate at heme d1 (1976), J. Biochem., 80, 135-140.
[Shimada 1978] Shimada, H.; Orii, Y. The pH-dependent reactions of Pseudomonas aeruginosa nitrite reductase with nitric oxide and nitrite (1978), J. Biochem., 84, 1553-1558.
[Yap-Bondoc 1990] Yap-Bondoc, F.; Timkovich, R. Inactivation of cytochrome cd1 by hydrazines (1990), J. Biol. Chem., 265, 4247-4253.
[Takano 1979] Takano, T.; Dickerson, R.E.; Schichman, S.A.; Meyer, T.E. Crystal data, molecular dimensions and molecular symmetry in cytochrome oxidase from Pseudomonas aeruginosa (1979), J. Mol. Biol., 133, 185-188.
[Tegoni 1994] Tegoni, M.; Silvestrini, M.C.; Lamzin, V.S.; Brunori, M.; Cambillau, C. Crystallization and preliminary X-ray analysis of a new crystal form of nitrite reductase from Pseudomonas aeruginosa (1994), J. Mol. Biol., 243, 347-350.
[Brown 2001] Brown, K.; Roig-Zamboni, V.; Cutruzzola, F.; Arese, M.; Sun, W.; Brunori, M.; Cambillau, C.; Tegoni, M. Domain swing upon His to Ala mutation in nitrite reductase of Pseudomonas aeruginosa (2001), J. Mol. Biol., 312, 541-554.
[Nurizzo 1997] Nurizzo, D.; Silvestrini, M.C.; Mathieu, M.; Cutruzzola, F.; Bourgeois, D.; Fulop, V.; Hajdu, J.; Brunori, M.; Tegoni, M.; Cambillau, C. N-terminal arm exchange is observed in the 2.15 A crystal structure of oxidized nitrite reductase from Pseudomonas aeruginosa (1997), Structure, 5, 1157-1171.
[Zajicek 2006] Zajicek, R.S.; Cartron, M.L.; Ferguson, S.J. Probing the unusual oxidation/reduction behavior of Paracoccus pantotrophus cytochrome cd1 nitrite reductase by replacing a switchable methionine heme iron ligand with histidine (2006), Biochemistry, 45, 11208-11216.
[Centola 2006] Centola, F.; Rinaldo, S.; Brunori, M.; Cutruzzola, F. Critical role of His369 in the reactivity of Pseudomonas aeruginosa cytochrome cd1 nitrite reductase with oxygen (2006), FEBS J., 273, 4495-4503.
[Oganesyan 2007] Oganesyan, V.S.; Cheesman, M.R.; Thomson, A.J. Magnetic circular dichroism evidence for a weakly coupled heme-radical pair at the active site of cytochrome cd1, a nitrite reductase (2007), Inorg. Chem., 46, 10950-10952.
[Radoul 2009] Radoul, M.; Centola, F.; Rinaldo, S.; Cutruzzola, F.; Pecht, I.; Goldfarb, D. Heme d1 nitrosyl complex of cd1 nitrite reductase studied by high-field-pulse electron paramagnetic resonance spectroscopy (2009), Inorg. Chem., 48, 3913-3915.
[van Wonderen 2007] van Wonderen, J.H.; Knight, C.; Oganesyan, V.S.; George, S.J.; Zumft, W.G.; Cheesman, M.R. Activation of the cytochrome cd1 nitrite reductase from Paracoccus pantotrophus. Reaction of oxidized enzyme with substrate drives a ligand switch at heme c (2007), J. Biol. Chem., 282, 28207-28215.
[Sam 2008] Sam, K.A.; Strampraad, M.J.; de Vries, S.; Ferguson, S.J. Very early reaction intermediates detected by microsecond timescale kinetics of cytochrome cd1 catalysed reduction of nitrite (2008), J. Biol. Chem., 283, 27403-27409.
[Nicke 2013] Nicke, T.; Schnitzer, T.; Muench, K.; Adamczack, J.; Haufschildt, K.; Buchmeier, S.; Kucklick, M.; Felgentraeger, U.; Jaensch, L.; Riedel, K.; Layer, G. Maturation of the cytochrome cd1 nitrite reductase NirS from Pseudomonas aeruginosa requires transient interactions between the three proteins NirS, NirN and NirF (2013), Biosci. Rep., 33, e00048.
[Rinaldo 2014] Rinaldo, S.; Giardina, G.; Cutruzzola, F. Nitrosylation of c heme in cd(1)-nitrite reductase is enhanced during catalysis (2014), Biochem. Biophys. Res. Commun., 451, 449-454 .